# lpxC (UDP-3-O-acyl-N-acetylglucosamine deacetylase, P0A725), Escherichia coli K-12

Lipid metabolism enzyme curated in SwissLipids (SLP:000001888). Curated reactions: 1.

1. 1 UDP-3-O-[(3R)-3-hydroxytetradecanoyl]-N-acetyl-alpha-D-glucosamine + 1 H2O => 1 UDP-3-O-[(3R)-3-hydroxytetradecanoyl]-alpha-D-glucosamine + 1 acetate (RHEA:25210)